Regulon: T-box(Ile) regulon
Species: Deinococcus deserti VCD115
Database: RegPrecise 3
Biological process: Amino acid metabolism
Effector: Ile-tRNA
Regulator family: RF00230
Regulog: T-box(Ile) - Deinococcus-Thermus
Regulator type: RNA regulatory element
Size: 1 genes in 1 operons
Method: comparative genomics reconstruction; positions are relative to the first gene's start codon

Regulated operons:
- ileS. Element: AGTTGGGTGGTACCA... at -213 (score 19.4). Genes: ileS (Deide_11660): Isoleucyl-tRNA synthetase (EC 6.1.1.5).
